4-[(2-hydroxyethoxy)carbonyl]benzoate (cpd34090) in ModelSEED biochemistry

formula C10H9O5, charge -1, mass 209.178; SMILES O=C([O-])c1ccc(C(=O)OCCO)cc1; InChIKey BCBHDSLDGBIFIX-UHFFFAOYSA-M

Synonyms: MHET; mono(2-hydroxyethyl) terephthalate(1-); mono(ethylene terephthalate); p-[(2-hydroxyethoxy)carbonyl]benzoate

MetaCyc CPD-19187; ChEBI 131704

Formed in:
- H2O => 4-[(2-hydroxyethoxy)carbonyl]benzoate (rxn40702, EC 3.1.1.101)
- H2O + (ethylene terephthalate)(n) <=> H+ + 4-[(2-hydroxyethoxy)carbonyl]benzoate + (ethylene terephthalate)(n-1) (rxn52815)
Consumed in:
- H2O + 4-[(2-hydroxyethoxy)carbonyl]benzoate => H+ + 1,2-Ethanediol + Terephthalate (rxn41608, EC 3.1.1.102)